Catalytic mechanism proposed for FgFCO1
Structure and Substrate Specificity of a Eukaryotic Fucosidase from Fusarium graminearum. Hongnan Cao, et al. J Biol Chem. 2014 Sep 12;289(37):25624-25638. PMC4162167, F1

Catalytic mechanism proposed for FgFCO1. The catalytic cycle starts with formation of a fucosyl-enzyme intermediate by nucleophilic attack from Asp-226 on C1 of fucose with concomitant leaving of the free aglycon (ROH) stabilized by a proton donated from the general acid Glu-288. The fucosyl-enzyme intermediate is then hydrolyzed to yield an enzyme-product complex with the aided deprotonation of water by general base Glu-288. The replacement of the product Fuc by fucosylated substrate completes the catalytic cycle. The conformation change of the Fuc moiety during catalysis follows a 1C4-3S1-1C4pathway with a possible 3H4 oxocarbonium-like transition state (intermediates and proposed transition states are based on crystal structures PDB 1HL9 and 2WVS) (, , ). The proposed transition state has an sp2-hybridized carbon center with oxygen atoms of nucleophilic and leaving group on each side of the plane. The other active-site residues like His-126, His-127, His-171, and Lys-272 of FgFCO1 may also be involved in stabilization of the transition state via hydrogen bonding interactions.
